MNXR103550: RE1817

Reaction: 4-hydroxyestrone-2-S-glutathione = glutathione + estra-1,5(10)-diene-3,4,17-trione
Mass and charge balanced.
Compounds:
- 4-hydroxyestrone-2-S-glutathione (MNXM37530; biggM:CE5244), C28H36N3O9S, charge -1, SMILES C[C@]12CCC3C4=CC(SC[C@@H](NC(=O)CC[C@@H]([NH3+])C(=O)[O-])C(=O)NCC(=O)[O-])=C(O)C(O)=C4CCC3C1CCC2=O
- glutathione (MNXM490899; chebi:57925), C10H16N3O6S, charge -1, SMILES [NH3+][C@@H](CCC(=O)N[C@@H](CS)C(=O)NCC(=O)[O-])C(=O)[O-]
- estra-1,5(10)-diene-3,4,17-trione (MNXM737719; chebi:87263), C18H20O3, charge 0, SMILES C[C@]12CC[C@@H]3C4=C(CC[C@H]3[C@@H]1CCC2=O)C(=O)C(=O)C=C4

The same reaction in each source database:
- BiGG RE1817C (RE1817): 4-hydroxyestrone-2-S-glutathione = Reduced glutathione + Estrone-3,4-quinone
- BiGG RE1817M (RE1817): 4-hydroxyestrone-2-S-glutathione = Reduced glutathione + Estrone-3,4-quinone
- BiGG RE1817R (RE1817): 4-hydroxyestrone-2-S-glutathione = Reduced glutathione + Estrone-3,4-quinone
- BiGG RE1817X (RE1817): 4-hydroxyestrone-2-S-glutathione = Estrone-3,4-quinone + Reduced glutathione
- VMH RE1817C: Reduced glutathione + estrone-3,4-quinone => 4-hydroxyestrone-2-S-glutathione
- VMH RE1817M: Reduced glutathione + estrone-3,4-quinone => 4-hydroxyestrone-2-S-glutathione
- VMH RE1817R: Reduced glutathione + estrone-3,4-quinone => 4-hydroxyestrone-2-S-glutathione
- VMH RE1817X: Reduced glutathione + estrone-3,4-quinone => 4-hydroxyestrone-2-S-glutathione
